MNXR119417: luteolin 8-hydroxylase

Reaction: luteolin + 2 H(+) + O2 + NADPH = hypolaetin + NADP(+) + H2O
Mass and charge balanced.
Compounds:
- luteolin (MNXM1086; chebi:57545), C15H9O6, charge -1, SMILES O=C1C=C(C2=CC(O)=C(O)C=C2)OC2=CC([O-])=CC(O)=C12
- H(+) (MNXM1; mnx:PROTON), H, charge 1, SMILES [H+]
- O2 (MNXM735438; chebi:15379), O2, charge 0, SMILES O=O
- NADPH (MNXM738702; chebi:57783), C21H26N7O17P3, charge -4, SMILES NC(=O)C1=CN([C@@H]2O[C@H](COP(=O)([O-])OP(=O)([O-])OC[C@H]3O[C@@H](N4C=NC5=C4N=CN=C5N)[C@H](OP(=O)([O-])[O-])[C@@H]3O)[C@@H](O)[C@H]2O)C=CC1
- hypolaetin (MNXM56993; chebi:5837), C15H10O7, charge 0, SMILES O=C1C=C(C2=CC(O)=C(O)C=C2)OC2=C1C(O)=CC(O)=C2O
- NADP(+) (MNXM5; chebi:58349), C21H25N7O17P3, charge -3, SMILES NC(=O)C1=CC=C[N+]([C@@H]2O[C@H](COP(=O)([O-])OP(=O)([O-])OC[C@H]3O[C@@H](N4C=NC5=C4N=CN=C5N)[C@H](OP(=O)([O-])[O-])[C@@H]3O)[C@@H](O)[C@H]2O)=C1
- H2O (WATER; mnx:WATER), H2O, charge 0, SMILES [H]O[H]
EC numbers: 1.14.99

The same reaction in each source database:
- MetaCyc RXN-15524 (luteolin 8-hydroxylase): luteolin + NADPH + dioxygen + H+ => 8-hydroxy-luteolin + NADP+ + H2O
- ModelSEED rxn45937 (luteolin 8-hydroxylase): NADPH + O2 + H+ + Luteolin = H2O + NADP + Hypolaetin
